# Scavenger
Organism: Homo sapiens
Source: HPMR, subclass

Members (24):
ASGR1, ASGR2, CD207, CD248, CLEC10A, CLEC12A, CLEC1B, CLEC2D, CLEC4M, CLEC5A, COLEC12, DGCR2, FCER2, FOLR1, IGF2R, KLRB1, KLRF1, LAYN, LY75, MRC1, MRC2, PLA2R1, SCARB1, THBD